# Electron transfer in Complex IV
KEGG network element N00998, Homo sapiens
Type: Reference

Definition
CytC -- CxIV -> H2O

Steps
1. CytC (Cytochrome c) is converted or moved to H2O by CxIV (MT-CO3+MT-CO1+MT-CO2+(COX4I1, COX4I2)+COX5A+COX5B+(COX6A1, COX6A2)+(COX6B1, COX6B2)+COX6C+(COX7A1, COX7A2, COX7A2L)+COX7B+COX7C+(COX8A, COX8C)).

Metabolites
* Cytochrome c (C00524)
* H2O (C00001)

Genes
* COX3; cytochrome c oxidase III (GeneID 4514)
* COX1; cytochrome c oxidase subunit I (GeneID 4512)
* COX2; cytochrome c oxidase subunit II (GeneID 4513)
* COX4I1; cytochrome c oxidase subunit 4I1 (GeneID 1327)
* COX4I2; cytochrome c oxidase subunit 4I2 (GeneID 84701)
* COX5A; cytochrome c oxidase subunit 5A (GeneID 9377)
* COX5B; cytochrome c oxidase subunit 5B (GeneID 1329)
* COX6A1; cytochrome c oxidase subunit 6A1 (GeneID 1337)
* COX6A2; cytochrome c oxidase subunit 6A2 (GeneID 1339)
* COX6B1; cytochrome c oxidase subunit 6B1 (GeneID 1340)
* COX6B2; cytochrome c oxidase subunit 6B2 (GeneID 125965)
* COX6C; cytochrome c oxidase subunit 6C (GeneID 1345)
* COX7A1; cytochrome c oxidase subunit 7A1 (GeneID 1346)
* COX7A2; cytochrome c oxidase subunit 7A2 (GeneID 1347)
* COX7A2L; cytochrome c oxidase subunit 7A2 like (GeneID 9167)
* COX7B; cytochrome c oxidase subunit 7B (GeneID 1349)
* COX7C; cytochrome c oxidase subunit 7C (GeneID 1350)
* COX8A; cytochrome c oxidase subunit 8A (GeneID 1351)
* COX8C; cytochrome c oxidase subunit 8C (GeneID 341947)

Network maps
* Mitochondrial ROS formation (cancer) (nt06252)
* Alzheimer disease (nt06460)
* Pathways of neurodegeneration (nt06466)

Pathways
* Oxidative phosphorylation (hsa00190)

References
* Golpich M et al. Mitochondrial Dysfunction and Biogenesis in Neurodegenerative diseases: Pathogenesis and Treatment. CNS Neurosci Ther 23:5-22 (2017) doi:10.1111/cns.12655
* Saraste M. Oxidative phosphorylation at the fin de siecle. Science 283:1488-93 (1999) doi:10.1126/science.283.5407.1488
* Rak M et al. Mitochondrial cytochrome c oxidase deficiency. Clin Sci (Lond) 130:393-407 (2016) doi:10.1042/CS20150707
